HEYL (hes related family bHLH transcription factor with YRPW motif like)
Homo sapiens, TRRUST v2

Content: regulatory links found by sentence-based text mining and checked by hand

Repressed targets (1):
- AR (androgen receptor): PMID 21454491
